Organism: Homo sapiens
Source: CellChatDB v2

Ligand -> receptor pairs (+ joins subunits):
- THY1 -> ITGAM+ITGB2 (cell-cell contact; PMID 15850796)
- THY1 -> ITGAX+ITGB2 (cell-cell contact; PMID 15850796)
- THY1 -> ITGAV+ITGB3 (cell-cell contact; PMID 29212879, 18346467)

Ligand-side genes: THY1 (Thy-1 membrane glycoprotein)
Receptor genes: ITGAM (Integrin alpha-M); ITGAV (Integrin alpha-V); ITGAX (Integrin alpha-X); ITGB2 (Integrin beta-2); ITGB3 (Integrin beta-3)

Signalling family: THY1 signalling